Reaction: Pitavastatin-M13 [side 1] = Pitavastatin-M13 [side 2]
Mass and charge balanced. Transport between compartments.
Compounds:
- Pitavastatin-M13 (MNXM744868; biggM:ptvstm13), C50H46CaF2N2O10, charge 0, SMILES O=C([O-])CC(O)CC(O)/C=C/C1=C(C2CC2)N=C2C(O)=CC=CC2=C1C1=CC=C(F)C=C1.O=C([O-])CC(O)CC(O)/C=C/C1=C(C2CC2)N=C2C(O)=CC=CC2=C1C1=CC=C(F)C=C1.[Ca+2]

The same reaction in each source database:
- BiGG: Pitavastatin-M13 [model boundary] = Pitavastatin-M13 [extracellular]
- BiGG: Pitavastatin-M13 [cytosol] = Pitavastatin-M13 [endoplasmic reticulum]
- BiGG: Pitavastatin-M13 [extracellular] = Pitavastatin-M13 [cytosol]

Names: EX ptvstm13(e)

Source identifiers: BiGG EX_ptvstm13_e, BiGG PTVSTM13itr, BiGG PTVSTM13te
MetaNetX MNXR157078
